Pathway: molybdopterin biosynthesis
Organism: Actinobacillus succinogenes (strain ATCC 55618 / DSM 22257 / CCUG 43843 / 130Z)

Class: Cofactor biosynthesis

Member: GTP 3',8-cyclase, gene moaA (Asuc_1677), UniProt A6VPY2, EC 4.1.99.22
  GTP + AH2 + S-adenosyl-L-methionine = (8S)-3',8-cyclo-7,8-dihydroguanosine 5'-triphosphate + 5'-deoxyadenosine + L-methionine + A + H(+) [RHEA:49576]
  Cofactors: [4Fe-4S] cluster
  Function: Catalyzes the cyclization of GTP to (8S)-3',8-cyclo-7,8-dihydroguanosine 5'-triphosphate.
  Evidence for the pathway: by sequence model
Member: Cyclic pyranopterin monophosphate synthase, gene moaC (Asuc_1676), UniProt A6VPY1, EC 4.6.1.17
  (8S)-3',8-cyclo-7,8-dihydroguanosine 5'-triphosphate = cyclic pyranopterin phosphate + diphosphate [RHEA:49580]
  Evidence for the pathway: by sequence model
